MNXR168539: reaction in the MetaNetX namespace

Reaction: reduced [NADPH--hemoprotein reductase] + an (omega-1)-ethyl fatty acid + O2 = oxidized [NADPH--hemoprotein reductase] + an (omega-1)-hydroxy fatty acid + H2O
Not balanced or not checked.
Compounds:
- reduced [NADPH--hemoprotein reductase] (MNXM1090405; rheaG:11964)
- an (omega-1)-ethyl fatty acid (MNXM149571; chebi:84493), C3H5O2*, charge -1, SMILES CC[*]C(=O)[O-]
- O2 (MNXM735438; chebi:15379), O2, charge 0, SMILES O=O
- oxidized [NADPH--hemoprotein reductase] (MNXM1090406; rheaG:11965)
- an (omega-1)-hydroxy fatty acid (MNXM174114; chebi:84497), C3H5O3*, charge -1, SMILES CC(O)[*]C(=O)[O-]
- H2O (WATER; mnx:WATER), H2O, charge 0, SMILES [H]O[H]

The same reaction in each source database:
- Rhea 44548: an (omega-1)-ethyl fatty acid + reduced [NADPH--hemoprotein reductase] + O2 = an (omega-1)-hydroxy fatty acid + oxidized [NADPH--hemoprotein reductase] + H2O + H(+)
- Rhea 60936: an (omega-1)-ethyl fatty acid + reduced [NADPH--hemoprotein reductase] + O2 = an (omega-1)-hydroxy-long-chain fatty acid + oxidized [NADPH--hemoprotein reductase] + H2O + H(+)
